GLRX3
Organism: Homo sapiens
Identifier: O76003
Protein name: Glutaredoxin-3

Regulation collected from pathway and interaction resources:
PRKCQ (Protein kinase C theta type) acts on GLRX3 [HPRD, IntAct, Lit-BM-17, PhosphoPoint, SPIKE; PMID 10636891, 17145710]
PRKD2 (Serine/threonine-protein kinase D2) acts on GLRX3 [HINT, PhosphoPoint, SPIKE; PMID 32707033, 15231748]
MYC (Myc proto-oncogene protein) activates GLRX3 [SPIKE; PMID 17093053]
PRKCZ (Protein kinase C zeta type) acts on GLRX3 [HPRD, PhosphoPoint; PMID 10636891]
FOXP3 (Forkhead box protein P3) regulates transcription of GLRX3 [HTRIdb; PMID 20554955]
Binding partners, no direction known: ADAMTSL4 [HPRD, SPIKE; PMID 16189514]; BOLA1 [HINT, HuRI, IntAct; PMID 33961781, 25416956, 29892012, 32296183]; BOLA2 [HINT, HuRI; PMID 27519415, 33961781]; CA9 [HINT, HuRI, IntAct; PMID 26871637, 32296183]; CIAPIN1 [DIP, HINT, HPRD, HuRI, IntAct, SPIKE; PMID 26302480, 27519415, 33961781, 16189514, 21516116, 25416956, 29892012, 31515488, 32296183]; EFEMP2 [HPRD, SPIKE; PMID 16189514, 16713569]; FRA10AC1 [HPRD, SPIKE; PMID 16169070]; GLRX3 [DIP, HINT, HPRD, IntAct; PMID 26302480, 10636891, 27519415, 25416956]; GRN [HINT, IntAct; PMID 25910212, 21516116, 25416956, 29892012, 31515488]; HEXD [HPRD, SPIKE; PMID 16169070, 17145710]; KRTAP10-5 [HuRI, IntAct; PMID 25416956, 32296183]; KRTAP10-8 [HuRI, IntAct; PMID 25416956, 32296183]; KRTAP10-9 [HuRI, IntAct; PMID 25416956, 32296183]; KRTAP4-11 [HuRI, IntAct; PMID 25416956, 32296183]; KRTAP4-12 [HPRD, HuRI, IntAct, SPIKE; PMID 16189514, 25416956, 32296183, 16713569]; KRTAP5-6 [HuRI, IntAct; PMID 25416956, 29892012, 32296183]; KRTAP5-9 [HuRI, IntAct; PMID 25416956, 32296183]; KRTAP9-2 [HuRI, IntAct; PMID 25416956, 32296183]; LCE2D [HuRI, IntAct; PMID 25416956, 32296183]; MAPKBP1 [HuRI, IntAct; PMID 25416956, 32296183]; MOXD1 [HuRI, IntAct; PMID 25416956, 29892012, 32296183]; NADK [HPRD, SPIKE; PMID 16189514]; PLSCR1 [HPRD, IntAct, SPIKE; PMID 16189514, 25416956, 16713569]; RGS20 [HINT, IntAct, SPIKE; PMID 17353931, 33961781, 25416956, 29892012, 17145710]; TRIM36 [HuRI, IntAct; PMID 25416956, 32296183]

Intercellular roles and location: intracellular